Pathway: pentose and glucuronate interconversion
Organism: Streptococcus pneumoniae (strain 70585)

Class: Carbohydrate metabolism

Member: Uronate isomerase, gene uxaC (SP70585_2238), UniProt C1CAV7, EC 5.3.1.12
  D-glucuronate = D-fructuronate [RHEA:13049]
  aldehydo-D-galacturonate = keto-D-tagaturonate [RHEA:27702]
  Evidence for the pathway: by sequence model
Member: Mannonate dehydratase, gene uxuA (SP70585_2237), UniProt C1CAV6, EC 4.2.1.8
  D-mannonate = 2-dehydro-3-deoxy-D-gluconate + H2O [RHEA:20097]
  Cofactors: Fe(2+), Mn(2+)
  Evidence for the pathway: by sequence model
